6 reactions in ModelSEED biochemistry, ordered through shared intermediates.

1. R05405 (rxn03705): O2 + o-Aminophenol => 2-Aminomuconate semialdehyde. EC 1.13.11.-, 1.13.11.74
2. 2-Aminomuconate semialdehyde:NAD+ 6-oxidoreductase (rxn02744): H2O + NAD + 2-Aminomuconate semialdehyde => NADH + 2 H+ + o-Aminomuconate. EC 1.2.1.32; dG'0 -8.5 +/- 0.4 kcal/mol (eQuilibrator)
3. 2-aminomuconate aminohydrolase (rxn18182): H2O + o-Aminomuconate => NH3 + (2Z)-5-oxohex-2-enedioate. EC 3.5.99.5; dG'0 -6.6 +/- 0.6 kcal/mol (eQuilibrator)
4. 4-oxalocrotonate carboxy-lyase (rxn18926): H+ + (2Z)-5-oxohex-2-enedioate => CO2 + 2-keto-4-pentenoate. EC 4.1.1.77
5. unnamed reaction (rxn42805): H2O + o-Aminomuconate => NH3 + (3E)-2-oxohex-3-enedioate. EC 3.5.99.5; dG'0 -6.6 +/- 0.6 kcal/mol (eQuilibrator)
6. unnamed reaction (rxn48231): H+ + (3E)-2-oxohex-3-enedioate => CO2 + (2Z)-2-hydroxypenta-2,4-dienoate

Name of this MetaCyc pathway: 2-aminophenol degradation
Classes: Aromatic Compound Degradation; Degradation/Utilization/Assimilation